ATXN7L2 (ataxin 7-like 2)
Signalling relations curated in SPIKE. Organism: Homo sapiens.

- Interacts with: MDFI (IP) [PMID 16713569]; PPP2R3A (IP) [PMID 16713569]; LAMB1 (IP) [PMID 16713569]; CBX3 (IP) [PMID 16713569]